Glycogen biosynthesis in Chlorobium limicola (strain DSM 245 / NBRC 103803 / 6330)

Class: Glycan biosynthesis

Member: Glycogen synthase, gene glgA (Clim_2189), UniProt B3EGV0, EC 2.4.1.21
  [(1->4)-alpha-D-glucosyl](n) + ADP-alpha-D-glucose = [(1->4)-alpha-D-glucosyl](n+1) + ADP + H(+) [RHEA:18189]
  Evidence for the pathway: by sequence model
